MNXR101639: Mannosyl-oligosaccharide 1,2-alpha-mannosidase, Golgi apparatus

Reaction: D-mannose + (alpha-D-mannosyl)4-beta-D-mannosyl-diacetylchitobiosyl-L-asparagine (protein) = (alpha-D-mannosyl)5-beta-D-mannosyl-diacetylchitobiosyl-L-asparagine (protein) + H2O
Not balanced or not checked.
Compounds:
- D-mannose (MNXM1364107; chebi:4208), C6H12O6, charge 0, SMILES OC[C@H]1OC(O)[C@@H](O)[C@@H](O)[C@@H]1O
- (alpha-D-mannosyl)4-beta-D-mannosyl-diacetylchitobiosyl-L-asparagine (protein) (MNXM6534; biggM:m4masn)
- (alpha-D-mannosyl)5-beta-D-mannosyl-diacetylchitobiosyl-L-asparagine (protein) (MNXM6536; biggM:m5masnB1)
- H2O (WATER; mnx:WATER), H2O, charge 0, SMILES [H]O[H]

The same reaction in each source database:
- BiGG MM5bg (Mannosyl-oligosaccharide 1,2-alpha-mannosidase, Golgi apparatus): (alpha-D-mannosyl)4-beta-D-mannosyl-diacetylchitobiosyl-L-asparagine (protein) + D-Mannose = H2O H2O + (alpha-D-mannosyl)5-beta-D-mannosyl-diacetylchitobiosyl-L-asparagine (protein)
